MNXR133311: beta-glucosidase

Reaction: beta-D-galactose + H(+) + 4-nitrophenol = 4-nitrophenyl-beta-D-galactoside + H2O
Mass and charge balanced.
EC numbers: 3.2.1.21 (beta-glucosidase); 3.2.1.22 (alpha-galactosidase); 3.2.1.23 (beta-galactosidase)

The same reaction in each source database:
- SABIO-RK 7239: H2O + p-Nitrophenyl-beta-D-galactoside = beta-D-Galactose + p-Nitrophenol
